Ligand: Slc6a8+Gad1
Organism: Mus musculus

Receptors in cell-cell communication lists:
1. Gabbr1 (Gamma-aminobutyric acid type B receptor subunit 1): listed by CellChatDB v2; GABA-B signalling; non-protein signaling; PMID 32871173, 30541966
2. Gabbr2 (Gamma-aminobutyric acid type B receptor subunit 2): listed by CellChatDB v2; GABA-B signalling; non-protein signaling; PMID 32871173, 30541966
3. Gabra1+Gabrb2: listed by CellChatDB v2; GABA-A signalling; non-protein signaling; PMID 34417930, 23038269
4. Gabra1+Gabrb2+Gabrd: listed by CellChatDB v2; GABA-A signalling; non-protein signaling; PMID 34417930, 23038269
5. Gabra1+Gabrb2+Gabrg2: listed by CellChatDB v2; GABA-A signalling; non-protein signaling; PMID 34417930, 23038269
6. Gabra1+Gabrb3: listed by CellChatDB v2; GABA-A signalling; non-protein signaling; PMID 34417930, 23038269
7. Gabra1+Gabrb3+Gabrg2: listed by CellChatDB v2; GABA-A signalling; non-protein signaling; PMID 34417930, 23038269
8. Gabra2+Gabrb3+Gabrg2: listed by CellChatDB v2; GABA-A signalling; non-protein signaling; PMID 34417930, 23038269
9. Gabra3+Gabrb3+Gabre: listed by CellChatDB v2; GABA-A signalling; non-protein signaling; PMID 34417930, 23038269
10. Gabra3+Gabrb3+Gabrg2: listed by CellChatDB v2; GABA-A signalling; non-protein signaling; PMID 34417930, 23038269
11. Gabra3+Gabrb3+Gabrq: listed by CellChatDB v2; GABA-A signalling; non-protein signaling; PMID 34417930, 23038269
12. Gabra4+Gabrb2+Gabrd: listed by CellChatDB v2; GABA-A signalling; non-protein signaling; PMID 34417930, 23038269
13. Gabra4+Gabrb3+Gabrd: listed by CellChatDB v2; GABA-A signalling; non-protein signaling; PMID 34417930, 23038269
14. Gabra4+Gabrb3+Gabrg2: listed by CellChatDB v2; GABA-A signalling; non-protein signaling; PMID 34417930, 23038269
15. Gabra5+Gabrb3+Gabrg2: listed by CellChatDB v2; GABA-A signalling; non-protein signaling; PMID 34417930, 23038269
16. Gabra6+Gabrb3+Gabrd: listed by CellChatDB v2; GABA-A signalling; non-protein signaling; PMID 34417930, 23038269
17. Gabra6+Gabrb3+Gabrg2: listed by CellChatDB v2; GABA-A signalling; non-protein signaling; PMID 34417930, 23038269